CD200R1L
Organism: Homo sapiens
Identifier: Q6Q8B3
Protein name: Cell surface glycoprotein CD200 receptor 2

Regulation collected from pathway and interaction resources:
1. CD200 (OX-2 membrane glycoprotein) acts on CD200R1L [connectomeDB2020; PMID 15187158, 19283782]
2. IGSF10 (Immunoglobulin superfamily member 10) acts on CD200R1L [Cellinker, Wojtowicz2020; PMID 32822567]
3. AR (Androgen receptor) regulates transcription of CD200R1L [HTRIdb; PMID 20610535]

Intercellular roles and location: cell surface, extracellular, plasma membrane, plasma membrane transmembrane, receptor, transmembrane, transmembrane predicted